MNXR150237: phosphatidylcholine:retinol O-acyltransferase

Reaction: 2-Acyl-sn-glycero-3-phosphocholine + Retinyl ester = all-trans-retinol + phosphatidylcholine(1+)
Not balanced or not checked.
Compounds:
- 2-Acyl-sn-glycero-3-phosphocholine (MNXM1108088; keggC:C04233), C9H20NO7P*, charge 1, SMILES [*]C(=O)O[C@H](CO)COP(=O)(O)OCC[N+](C)(C)C
- Retinyl ester (MNXM728435; keggC:C02075), C21H29O2*, charge 0, SMILES [*]C(=O)OC/C=C(C)/C=C/C=C(C)/C=C/C1=C(C)CCCC1(C)C
- all-trans-retinol (MNXM1363773; chebi:17336), C20H30O, charge 0, SMILES CC1=C(/C=C/C(C)=C/C=C/C(C)=C/CO)C(C)(C)CCC1
- phosphatidylcholine(1+) (MNXM726687; chebi:49183), C10H19NO8P*2, charge 1, SMILES [*]C(=O)OCC(COP(=O)(O)OCC[N+](C)(C)C)OC([*])=O
EC numbers: 2.3.1.135 (phosphatidylcholine--retinol O-acyltransferase)

The same reaction in each source database:
- KEGG R08387 (phosphatidylcholine:retinol O-acyltransferase): Phosphatidylcholine + Retinol <=> 2-Acyl-sn-glycero-3-phosphocholine + Retinyl ester
